PRMT2 homodimer complex (Protein arginine N-methyltransferase 2, PRMT2, UniProt P55345)

Organism: Homo sapiens
EC: 2.1.1.-; 2.1.1.125

Function:
Arginine methyltransferase that methylates the guanidino nitrogens of arginyl residues in proteins such as STAT3, FBL, histone H4. Acts as a coactivator (with NCOA2) of the androgen receptor (AR)-mediated transactivation. Acts as a coactivator (with estrogen) of estrogen receptor (ER)-mediated transactivation. Enhances PGR, PPARG, RARA-mediated transactivation. May inhibit NF-kappa-B transcription and promote apoptosis. Represses E2F1 transcriptional activity (in a RB1-dependent manner). May be involved in growth regulation.